Organism: Homo sapiens
Source: DIANA-TarBase

Experimentally supported targets (13):
C2orf72, CCNI2, DEPDC5, DIPK2A, GLS, ING3, NR3C1, OGT, OTULIN, RBM26, SECISBP2L, SSH2, UBN2

microRNA: hsa-miR-378e
